Telomeres: protecting chromosomes against genome instability
Telomeres: protecting chromosomes against genome instability. Roderick J. O’Sullivan, et al. Nat Rev Mol Cell Biol. ;11(3):171-181. PMC2842081, F2

In the event of single stranded breaks or fork stalling ATR is activated and RPA (Replication Protein A) binds to the exposed strands. ATR then phosphorylates RAD17, the 9-1-1 complex and TopBP1 (Topoisomerase IIβ Binding Protein 1), as well as CHK1 which amplifies the signal and mediates cell cycle arrest via Cdc25a. At double strand breaks (DSBs) the chromatin structure surrounding the break is dynamically re-structured, exemplified by ATM dependent phosphorylation of H2AX and modification of adjacent chromatin. The sensing of the DSB by the MRN complex triggers targeting of downstream mediators and activation of DNA repair pathways. The key event is the ATM dependent activation of CHK2 and p53, inducing arrest in G1 and G2/M phases of the cell cycle. Failure to repair results in permanent cell cycle arrest, senescence or apoptosis.(B) DNA Repair Pathways. The two primary pathways for the DNA repair are NHEJ and HR. NHEJ is the major pathway as it functions throughout the cell cycle. NHEJ requires sensing of the lesion by Ku70/80, activation of the DNA-PK (DNA dependent Protein Kinase) complex and 3’-5’ endonucleolytic resection of the break site. The break is then filled in by DNA Polymerases υ and λ and the repaired ends are fused by DNA Ligase IV. However, NHEJ is error-prone and defects in NHEJ are frequently linked with cancer. If DNA is damaged during S-phase the cell employs the error free HR pathway. ATM and MRN mediate recognition and resection of the break, the ssDNA overhang is detected by ATR and RPA, which promote association of RAD51/RAD52. The HR machinery mediates the synthesis of a new DNA strand using the overhang sequence as template. This mechanism ensures that the original DNA sequence can be faithfully restored and genetic integrity is maintained.
